Ni(2+)(out) + H(+)(out) = Ni(2+)(in) + H(+)(in)
Rhea reaction RHEA:73039

Left side:
- Ni(2+) [nickel(2+)] (outside): CHEBI:49786; formula Ni, charge 2; SMILES [Ni+2]
- H(+) [hydron] (outside): CHEBI:15378; formula H, charge 1; SMILES [H+]
Right side:
- Ni(2+) [nickel(2+)] (inside): CHEBI:49786; formula Ni, charge 2; SMILES [Ni+2]
- H(+) [hydron] (inside): CHEBI:15378; formula H, charge 1; SMILES [H+]
Reaction SMILES (left to right): [Ni+2].[H+]>>[Ni+2].[H+]
Status: approved, transport across a membrane, chemically balanced.

Enzymes curated in Swiss-Prot (3 proteins, 3 organisms):
- Homo sapiens (Human): SLC11A2, Natural resistance-associated macrophage protein 2 (P49281; experimental; PMID:17109629)
- Rattus norvegicus (Rat): Slc11a2, Natural resistance-associated macrophage protein 2 (O54902; experimental; PMID:9242408)
- Mus musculus (Mouse): Slc11a2, Natural resistance-associated macrophage protein 2 (P49282; by similarity)

Literature: PMID:22736759, PMID:9242408
